Compound: HMT-toxin
KEGG compound C16784

Properties
Formula: C41H68O13
Exact mass: 768.466
Mol weight: 768.9708

Cross-references
CAS: 69935-16-6
PubChem: 96023308
ChEBI: 80724
NIKKAJI: J2.805.581A
